A mathematical model

Compartments: compartment (size 1)

Species
- ADP: initial 1.02876e-06
- ATP: initial 25
- G6P: initial 0.125387
- GLC: initial 5.13814
- F6P: initial 0.999998
- FBP: initial 1.00004e-06

Reactions
1. HXK: GLC + ATP => ADP + G6P
   rate = compartment * Bi__irreversible(vmax, GLC, ATP, Kma, Kmb)
   with vmax = 0.2385, Kma = 2.19109, Kmb = 118.287
2. PGI: G6P <=> F6P
   rate = compartment * Reversible_Michaelis_Menten(G6P, F6P, Kms, Kmp, Vf, Vr)
   with Kms = 101.348, Kmp = 2.50273, Vf = 756.09, Vr = 411.169
3. PFK: F6P + ATP => FBP + ADP
   rate = compartment * Bi__irreversible(vmax, F6P, ATP, Kma, Kmb)
   with vmax = 7.55439, Kma = 85.6328, Kmb = 2.79411

Rules and equations
- scaled_F6P = F6P * ModelValue_0
- scaled_FBP = ModelValue_1 * FBP
- v_HXK = HXK
- v_PGI = PGI
- v_PFK = PFK

Functions
- Reversible_Michaelis_Menten(substrate, product, Kms, Kmp, Vf, Vr) = (Vf * substrate / Kms - Vr * product / Kmp) / (1 + substrate / Kms + product / Kmp)
- Bi__irreversible(vmax, A, B, Kma, Kmb) = vmax * A * B / (Kma * Kmb + A * Kmb + B * Kma + A * B)

Parameters
sf_F6P = 0.9161; sf_FBP = 1.00288; ModelValue_0 (Initial for sf_F6P) = 0.9161; ModelValue_1 (Initial for sf_FBP) = 1.00288

Initial assignments
- ModelValue_0 = sf_F6P
- ModelValue_1 = sf_FBP

This is Sokol2025 - Kinetic model of the first three reactions of glycolysis (BioModels MODEL2502210002).

Publication: doi:10.1101/2025.07.22.666125

Kinetic model of the first three reactions of glycolysis